Curated lipid reactions of one Mycobacterium tuberculosis H37Rv enzyme (SwissLipids):

- salicylate + H+ + ATP => diphosphate + salicyl-AMP [RHEA:46705]
- 1 salicyl-AMP + 1 holo-[ACP] => 1 H+ + 1 salicyl-[ACP] + 1 AMP [RHEA:46709]

Name of this entry: mbtA (Salicyl-AMP ligase / salicyl-S-ArCP synthetase, P71716), Mycobacterium tuberculosis H37Rv.